Regulon: MetJ regulon
Organism: Shewanella sp MR-7
Source: RegPrecise 3
Regulator type: Transcription factor
Regulation mode: repressor
Size: 14 genes in 12 operons
Method: comparative genomics reconstruction; positions are relative to the first gene's start codon
Biological process: Methionine biosynthesis; Methionine metabolism
Effector: S-adenosylmethionine
Regulator family: MetJ
Regulator locus tag: Shewmr7_0511
Regulog: MetJ - Shewanellaceae

Regulated operons:
- metF. Sites: GGACATAT-(0)-AGACGTCC at -101 (score 6.4); AGACGTCC-(0)-AAACGTCC at -93 (score 6.8). Genes: metF (Shewmr7_0514): 5,10-methylenetetrahydrofolate reductase (EC 1.5.1.20).
- COG3126-metA. Sites: AGGCGTAT-(0)-AGACATCC at -48 (score 6.2); AGACATCC-(0)-AGAAGTCT at -40 (score 6.7). Genes: COG3126 (Shewmr7_2666): Lipoprotein-related protein; metA (Shewmr7_2665): Homoserine O-succinyltransferase (EC 2.3.1.46).
- metB-metL. Sites: AGACGTCT-(0)-AAACGTCT at -94 (score 7.3); AGACGTCC-(0)-AGACATCT at -39 (score 7.2). Genes: metB (Shewmr7_0512): Cystathionine gamma-synthase (EC 2.5.1.48); metL (Shewmr7_0513): Aspartokinase (EC 2.7.2.4) / Homoserine dehydrogenase (EC 1.1.1.3).
- metE. Sites: AAACTTCC-(0)-AGACGTCC at -127 (score 6.4); AGACGTCC-(0)-AGACGCCC at -119 (score 6.5). Genes: metE (Shewmr7_0654): 5-methyltetrahydropteroyltriglutamate--homocysteine methyltransferase (EC 2.1.1.14).
- metK. Site: AGCCGTCT-(0)-AGATGTAG at -59 (score 5.8). Genes: metK (Shewmr7_3251): S-adenosylmethionine synthetase (EC 2.5.1.6).
- metY. Sites: AAAAATTT-(0)-AGACTTCT at -161 (score 5.7); AGACTTCT-(0)-AGATGTCC at -153 (score 6.6). Genes: metY (Shewmr7_0966): O-acetylhomoserine sulfhydrylase (EC 2.5.1.49) / O-succinylhomoserine sulfhydrylase (EC 2.5.1.48).
- metR. Sites: GGGCGTCT-(0)-GGACGTCT at -97 (score 6.3); GGACGTCT-(0)-GGAAGTTT at -89 (score 6). Genes: metR (Shewmr7_0653): Homocysteine-responsive transcriptional regulator of methionine metabolism, LysR family.
- metH. Sites: GGACGTCT-(0)-ATACGTAT at -118 (score 6.3); ATACGTAT-(0)-AAATGTCC at -110 (score 5.7). Genes: metH (Shewmr7_3184): 5-methyltetrahydrofolate--homocysteine methyltransferase (EC 2.1.1.13).
- metJ. Sites: AGATGTCT-(0)-GGACGTCT at -181 (score 7); GGACGTCT-(0)-AAATGTAC at -173 (score 6); AGGCGTTA-(0)-AGACGTTT at -134 (score 5.6); AGACGTTT-(0)-AGACGTCT at -126 (score 7.3); AGACGTCT-(0)-AAACATAA at -118 (score 6.1). Genes: metJ (Shewmr7_0511): S-adenosylmethionine-responsive transcriptional repressor MetJ.
- msrA. Site: AGCCATCT-(0)-AGACTTCT at -29 (score 6.5). Genes: msrA (Shewmr7_1945): Peptide methionine sulfoxide reductase MsrA (EC 1.8.4.11).
- metT. Sites: AAACATCT-(0)-AGACGTCT at -152 (score 7.1); AGACGTCT-(0)-AGATTGAC at -144 (score 5.6). Genes: metT (Shewmr7_0954): Methionine transporter MetT, NhaC antiporter family.
- btuB. Site: ATCCGTAT-(0)-AGACGTCT at -434 (score 6.2). Genes: btuB (Shewmr7_0651): TonB-dependent outer membrane transporter for vitamin B12.
